MNXR176792: RXN-4141.c

Reaction: a (2R)-2-hydroxy even numbered straight chain 2,3,4-saturated fatty acid (MNXM14445) = 2R-HYDROPEROXY-FATTY-ACIDS (MNXM740401)
Not balanced or not checked.

The same reaction in each source database:
- ModelSEED rxn23891 (RXN-4141.c): 2R-HYDROPEROXY-FATTY-ACIDS = 2R-HYDROXY-FATTY-ACIDS
